Organism: Homo sapiens

Steps:

1. L-glutamate + NAD(P)+ + H2O ↔ ammonia + 2-oxoglutarate + NAD(P)H + 2 H+
Reaction: glt + H2O + NAD(P)+ <=> ammonia + 2-oxoglutarate + NAD(P)H + 2 H+
Takes place in: cytosol
Catalyst: GDH {form 2}; inhibited by GTP | GDH (GLUD2) [mitochondrion] | GDH (GLUD1) [mitochondrion] | GDH {form 1} (EC 1.4.1.3)
Where:
  GDH {form 2} = complex of 6 GDH (GLUD1)
  GDH {form 1} = complex of 6 GDH (GLUD2)
PMID: 11903050, 753382, 8207021

Members (2): GLUD1, GLUD2

Pathway: glutamate biosynthesis II
HumanCyc (Pathway Commons 12) GLUTAMATE-SYN2-PWY

Glutamate is biosynthesized in the mitochondrion from the tricarboxylic acid (TCA) cycle intermediate α-ketoglutarate. As shown in this pathway, glutamate dehydrogenase NAD(P)+ produces glutamate by reductive amination of α-ketoglutarate with ammonia. Glutamate is a precursor of proline, ornithine, arginine and glutamine.